Reaction: 6-mercaptopurin:oxygen oxidoreductase
KEGG reaction R08235

Equation
6-Mercaptopurine + 2 H2O + 2 Oxygen <=> 6-Thiourate + 2 Hydrogen peroxide

Compounds
- H2O (C00001, H2O)
- Oxygen (C00007, O2)
- Hydrogen peroxide (C00027, H2O2)
- 6-Mercaptopurine (C02380, C5H4N4S)
- 6-Thiourate (C16613, C5H4N4O2S)

Substrate-product pairs
- 6-Mercaptopurine / 6-Thiourate (RC02199)
- Oxygen / Hydrogen peroxide (RC02755)

Pathways
- Drug metabolism - other enzymes (map00983)

Enzymes
- xanthine oxidase (EC 1.17.3.2)

Orthologs
- xanthine dehydrogenase/oxidase (XDH, K00106): human XDH; Arabidopsis XDH1, XDH2

Comment
- two-step reaction
